SynGO synapse annotation of Ntrk3
GO-CAM causal activity model. Organism: Rattus norvegicus.
Rationale: Fig.4: TrkC and PTPσ Ectodomains Induce Excitatory Presynaptic and Postsynaptic Differentiation, Respectively. Experimental description: 7/11/2017 Pim - Species of cultured neurons is not explicitly stated in the paper. Await species information ([e-mail address] , dd 7/11/2017) 8/11/2017 Pim - Authors responded: TrkC-Fc protein were purchased from R&D systems ( https://www.rndsystems.com/products/recombinant-human-trkc-fc-chimera-protein-cf_373-tc-cf ). Thus, it's a human TrkC. (We also used recombinant proteins of TrkCN366AT369A-Fc in Supplemental Figure S2. This mutated TrkC-Fc is based on rat TrkC (BC078844).) neuronal cultures, we used rat primary hippocampal neuron cultures. - The authors use a combination of rat cells, and human and rat TrkC. I annotate against the rat protein and cells.
Gene products: Ntrk3

Annotated activities:
1. activity of Ntrk3 [cell-based assay, confocal microscopy, immunodetection assay, pharmacological assay: PMID 21262467]
   part of: postsynaptic density assembly (occurs in glutamatergic synapse (part of hippocampal formation)) [PMID 21262467]